# The HlyC Haemolysin (HlyC) Family (TC 1.C.126)

Transporter Classification Database family. Class 1: Channels/Pores; subclass 1.C: Pore-Forming Toxins (Proteins and Peptides). Superfamily: CNNM/HlyC Superfamily. 4 transport systems.

1.C.126.1.1  Hemolysin C, HlyC or TlyC, of 268 aas. Pore formation was demonstrated by the inhibition of hemolysis with molecules of 2.0 to 2.3 nm in diameter and the release of 86rubidium from erythrocytes without hemoglobin release after exposure to native hemolysin (Hyatt and Joens 1997).
Example: HlyC of Brachyspira (Treponema, Serpulina) hyodysenteriae (Q54318) [Bacteria]
Protein: tlyC (Q54318) - Hemolysin C - Brachyspira hyodysenteriae (Treponema hyodysenteriae) - Secreted / Peptidoglycan-anchor
PMIDs: 7968456
Pfam: PF00571, PF03471

1.C.126.1.2  Co2+-resistance protein, CorC, of 292 aas and 0 TMSs (Sponder et al. 2010). The E. coli orthologue (P6AE78) is 97% identical to the S. enterica protein.
Example: CorC of Salmonella typhimurium (P0A2L3) [Bacteria]
Protein: corC (P0A2L3) - Cation homeostasis protein CorC - Salmonella typhimurium (strain LT2 / SGSC1412 / ATCC 700720) - 1 TMS - Cell membrane / Multi-pass membrane protein
Structures: 3NQR
PMIDs: 11677609, 1779764
Pfam: PF00571, PF03471

1.C.126.1.3  DUF21-CBS-HlyC domain-containing protein of286 aas and 0 TMSs.
Example: HlyC-like protein of Francisella tularensis
Protein: WP_097001274.1 - CBS domain-containing protein - Francisella tularensis

1.C.126.1.4  Hemolysin of 159 aas
Example: Hemolysin of Treponema pallidum
Substrates: magnesium(2+)
Protein: AHN67314.1 - hemolysin - Treponema pallidum subsp. pallidum str. Sea 81-4 - 2 TMS